# MYL4
Organism: Homo sapiens
Identifier: P12829
Protein name: Myosin light chain 4

Regulation collected from pathway and interaction resources:
1. Signalling regulators without a cited paper, each activates MYL4: CDC42BPA, PPP1R12A, ROCK1, ROCK2 [Wang]
2. MYOD1 (Myoblast determination protein 1) induces transcription of MYL4 [ExTRI, NTNU.Curated; PMID 2311584, 7623850]
3. MYOG (Myogenin) induces transcription of MYL4 [ExTRI, NTNU.Curated; PMID 2311584, 7623850]
4. AR (Androgen receptor) regulates transcription of MYL4 [HTRIdb; PMID 20610535]
5. E2F4 (Transcription factor E2F4) regulates transcription of MYL4 [HTRIdb; PMID 17531812]
6. HIF1A (Hypoxia-inducible factor 1-alpha) regulates transcription of MYL4 [HTRIdb; PMID 19828020]
7. MITF (Microphthalmia-associated transcription factor) induces transcription of MYL4 [ExTRI, NTNU.Curated; PMID 17438132]
8. MYF5 (Myogenic factor 5) induces transcription of MYL4 [ExTRI, NTNU.Curated; PMID 2311584]
9. NR2F2 (COUP transcription factor 2) induces transcription of MYL4 [ExTRI, NTNU.Curated; PMID 23725765]
10. SRF (Serum response factor) induces transcription of MYL4 [ExTRI, NTNU.Curated; PMID 7623850]

Intercellular roles and location: intracellular